GSTP1: pathway-derived functional interactions
Reactome functional interaction network. Organism: Homo sapiens.

GSTP1 is acted on by [expression control] CREB1, FOS, FOXA1, NFKB1, RELA, SPI1.
GSTP1 is functionally linked, without direction, to [same complex] PRDX6.